CSNK1E (Homo sapiens): relations recorded in INOH
Pathway Commons derived these pairs by rule from the database's reactions. Any PMIDs belong to those reactions, and may not test the pair. Where INOH names a whole class, such as kinases, every member is listed, tested or not.

CSNK1E changes the state of AKT1 [PMID 13678960, 15996891, 16303314]; AKT2 [PMID 13678960, 15996891, 16303314]; AKT3 [PMID 13678960, 15996891, 16303314]; DVL2 [PMID 10517632, 10535959, 10656974, 11425858, 11818547, 12556519 and 8 more]; DVL3 [PMID 10517632, 10535959, 10656974, 11425858, 11818547, 12556519 and 6 more].
CSNK1E controls phosphorylation of AKT1 [PMID 15996891, 16303314]; AKT2 [PMID 15996891, 16303314]; AKT3 [PMID 15996891, 16303314]; DVL1 [PMID 10517632, 10535959, 10656974, 11425858, 11818547, 12556519 and 3 more]; DVL1P1 [PMID 10517632, 10656974]; DVL2 [PMID 10517632, 10656974, 17244647, 19276368, 22609948, 29426949 and 2 more]; DVL3 [PMID 10517632, 10656974, 17244647, 23749302, 24993822, 27486244].